mmu-miR-874-3p
Mus musculus, miRTarBase

Content: experimentally tested microRNA to target interactions; genes are those of the organism named

Weak evidence from HITS-CLIP, PMID 21258322 (5):
- Afg3l1 (AFG3-like AAA ATPase 1)
- Pdk1 (pyruvate dehydrogenase kinase, isoenzyme 1)
- Lars2 (leucyl-tRNA synthetase, mitochondrial)
- Cass4 (Cas scaffolding protein family member 4)
- Arpin (actin-related protein 2/3 complex inhibitor)

Weak evidence from HITS-CLIP, PMID 23142080 (2):
Bace1, Pak6

Weak evidence from HITS-CLIP, PMID 23597149 (1):
Cmklr1

Weak evidence from HITS-CLIP, PMID 25083871 (2):
- Hexim1 (hexamethylene bis-acetamide inducible 1)
- Ppp1r3d (protein phosphatase 1, regulatory subunit 3D)
